Organism: Homo sapiens

Regulation collected from pathway and interaction resources:
1. CDK1 (Cyclin-dependent kinase 1) acts on [this gene product] [PhosphoSite, REACH, RLIMS-P, Sparser, iPTMnet; PMID 26259146, 34147108]
2. PLK1 (Serine/threonine-protein kinase PLK1) activates [this gene product] [PhosphoSite, REACH, RLIMS-P, SIGNOR, Sparser, iPTMnet; PMID 26259146, 34147108]
3. ATM (Serine-protein kinase ATM) acts on [this gene product] [SPIKE; PMID 17525332]
4. AIP (AH receptor-interacting protein) represses transcription of [this gene product] [TRRUST; PMID 21984905]
5. Phosphorylation at Ser1359 by PLK1 [PhosphoSite, REACH, RLIMS-P, SIGNOR, Sparser; PMID 26259146, 34147108]
6. Phosphorylation at Ser1375 by CDK1 [PhosphoSite, REACH, RLIMS-P, Sparser; PMID 26259146, 34147108]
7. Binding partners, no direction known: HMGB1 [HINT, IntAct; PMID 31694235, 32867128]

Intercellular roles and location: intracellular

Target: RSF1
Identifier: Q96T23
Protein name: Remodeling and spacing factor 1